enviPath rule aliphatic Methyl [H2] > primary Alcohol: [#6:1]([H])([H])([H])[#6;AH2:4]([H])([H])>>[#6;A:4]([H])([H])[#6:1]([H])([H])-[#8]

[#6:1]([H])([H])([H])[#6;AH2:4]([H])([H])
[$([H]O[#6;H2])]
[#6;A:4]([H])([H])[#6:1]([H])([H])-[#8]